Automatic matches of the figure's words to Homo sapiens gene names (unchecked): APOE, ARMS2, IL23R, MIF, MIR6796

Caption: Gene Set enrichment analysis and Ingenuity Pathway Analysis (IPA). This figure shows the main biological pathways (upper side of the figure) and disease conditions (lower side of the figure) affected by the associated genes in the present study.
Paper: Genetic Determinants Highlight the Existence of Shared Etiopathogenetic Mechanisms Characterizing Age-Related Macular Degeneration and Neurodegenerative Disorders. Claudia Strafella, et al. Front Neurol. 2021;12:626066. PMC8200556, F2
Pathway figure: Genetic Determinants Highlight the Existence of Shared Etiopathogenetic Mechanisms Characterizing Age-Related Macular Degeneration and Neurodegenerative Disorders
